References for The Intestinalin (P30) Peptide derived from LysC of Clostridium intestinale (Intestinalin) Family (TC 1.D.194)
============================================================

Bahar, A.A. and D. Ren. (2013). Antimicrobial peptides. Pharmaceuticals (Basel) 6: 1543-1575.
Huan, Y., Q. Kong, H. Mou, and H. Yi. (2020). Antimicrobial Peptides: Classification, Design, Application and Research Progress in Multiple Fields. Front Microbiol 11: 582779.
Szadkowska, M., M. Olewniczak, A. Kloska, E. Jankowska, M. Kapusta, B. Rybak, D. Wyrzykowski, W. Zmudzinska, A. Gieldon, A. Kocot, A.K. Kaczorowska, L. Nierzwicki, J. Makowska, T. Kaczorowski, and M. Plotka. (2022). A Novel Cryptic Clostridial Peptide That Kills Bacteria by a Cell Membrane Permeabilization Mechanism. Microbiol Spectr e0165722. [Epub: Ahead of Print]